Organism: not recorded

Function
Corticotropin (ACTH or adrenocorticotropic hormone) is a polypeptide hormone produced and secreted by the pituitary gland. It is an important player in the hypothalamic-pituitary-adrenal axis.

Enzyme or complex: Urokinase (adrenocorticotropin)